MembraneLoc_Reversible_Small (Virtual Cell model, repository mjohn218/NIMBioS-Data)

cloned from 'Fig7fast' owned by user osmanjhuedu
cloned from 'CSHL 2012 Exercise 7' owned by user ion
cloned from 'CSH_2010_circadian_clock_ODEonly' owned by user les
cloned from 'CSH_2010_circadian_clock' owned by user boris
Minimal model of circadian clock, Vilar et al., PNAS (2002)

Compartments: EC; cell; PM

Species
- C [PM]: initial 824.198
- A [cell]: initial 3.96565
- AC [PM]: initial 0
- B [cell]: initial 3.96565
- BC [PM]: initial 0
- CABC [PM]: initial 0
- AB [cell]: initial 0
- BAC [PM]: initial 0
- ABC [PM]: initial 0

Reactions
1. r1: A [cell] + C [PM] <=> AC [PM]
   rate = (((Kf * A) * C) - (Kr * AC))
   with Kf = konAC s-1.uM-1, Kr = koffAC s-1
   in PM
2. r0: B [cell] + C [PM] <=> BC [PM]
   rate = (((Kf * B) * C) - (Kr * BC))
   with Kf = mathematicakonBC s-1.uM-1, Kr = koffBC s-1
   in PM
3. r2: AC [PM] + BC [PM] <=> CABC [PM]
   rate = (((Kf * AC) * BC) - (Kr * CABC))
   with Kf = ((konAB * (10.0 ^ 6.0) * convLtoum3 / NA) / (2.0 * commonsigma)) um2.s-1.molecules-1, Kr = koffAB s-1
   in PM
4. r3: A [cell] + B [cell] <=> AB [cell]
   rate = (((Kf * A) * B) - (Kr * AB))
   with Kf = konAB s-1.uM-1, Kr = koffAB s-1
   in cell
5. r4: AB [cell] + C [PM] <=> ABC [PM]
   rate = (((Kf * AB) * C) - (Kr * ABC))
   with Kf = mathematicakonBC s-1.uM-1, Kr = koffBC s-1
   in PM
6. r5: AB [cell] + C [PM] <=> BAC [PM]
   rate = (((Kf * AB) * C) - (Kr * BAC))
   with Kf = konAC s-1.uM-1, Kr = koffAC s-1
   in PM
7. r6: BAC [PM] + C [PM] <=> CABC [PM]
   rate = (((Kf * BAC) * C) - (Kr * CABC))
   with Kf = ((mathematicakonBC * (10.0 ^ 6.0) * convLtoum3 / NA) / commonsigma) um2.s-1.molecules-1, Kr = koffBC s-1
   in PM
8. r7: ABC [PM] + C [PM] <=> CABC [PM]
   rate = (((Kf * ABC) * C) - (Kr * CABC))
   with Kf = ((konAC * (10.0 ^ 6.0) * convLtoum3 / NA) / commonsigma) um2.s-1.molecules-1, Kr = koffAC s-1
   in PM
9. r8: BC [PM] + A [cell] <=> ABC [PM]
   rate = (((Kf * BC) * A) - (Kr * ABC))
   with Kf = (konAB / 2.0) s-1.uM-1, Kr = koffAB s-1
   in PM
10. r9: AC [PM] + B [cell] <=> BAC [PM]
   rate = (((Kf * AC) * B) - (Kr * BAC))
   with Kf = (konAB / 2.0) s-1.uM-1, Kr = koffAB s-1
   in PM

Parameters
common_delta_A = 1 s-1; DA = 27.7 um2.s-1; DB = 39 um2.s-1; DC = 0.8 um2.s-1; commonsigma = 0.001 um; konAB = 0.05 uM-1.s-1; koffAB = 1 s-1; konAC = 2 uM-1.s-1; koffAC = 1 s-1; konBC = ((4.4 * (10.0 ^ 5.0)) * (10.0 ^  - 6.0)) uM-1.s-1; koffBC = 1 s-1; NA = (6.022 * (10.0 ^ 23.0)) 1
convLtoum3 = (10.0 ^ 15.0) 1; mathematicakonBC = 2 uM-1.s-1